1,2-di-(9Z-octadecenoyl)-sn-glycero-3-phosphocholine + N-(acetyl)-sphing-4-enine = 1-(9Z-octadecenoyl)-N-(acetyl)-sphing-4-enine + 1-(9Z-octadecenoyl)-sn-glycero-3-phosphocholine
Rhea reaction RHEA:38703

Left side:
- 1,2-di-(9Z-octadecenoyl)-sn-glycero-3-phosphocholine [1,2-dioleoyl-sn-glycero-3-phosphocholine]: CHEBI:74669; formula C44H84NO8P, charge 0; SMILES CCCCCCCC/C=C\CCCCCCCC(=O)OC[C@H](COP(=O)([O-])OCC[N+](C)(C)C)OC(=O)CCCCCCC/C=C\CCCCCCCC
- N-(acetyl)-sphing-4-enine [N-acetylsphingosine]: CHEBI:46979; formula C20H39NO3, charge 0; SMILES CCCCCCCCCCCCC/C=C/[C@@H](O)[C@H](CO)NC(C)=O
Right side:
- 1-(9Z-octadecenoyl)-N-(acetyl)-sphing-4-enine [1-O-oleoyl-N-acetylsphingosine]: CHEBI:76054; formula C38H71NO4, charge 0; SMILES CCCCCCCC/C=C\CCCCCCCC(=O)OC[C@H](NC(C)=O)[C@H](O)/C=C/CCCCCCCCCCCCC
- 1-(9Z-octadecenoyl)-sn-glycero-3-phosphocholine [1-O-oleoyl-sn-glycero-3-phosphocholine]: CHEBI:28610; formula C26H52NO7P, charge 0; SMILES CCCCCCCC/C=C\CCCCCCCC(=O)OC[C@@H](O)COP(=O)([O-])OCC[N+](C)(C)C
Reaction SMILES (left to right): CCCCCCCC/C=C\CCCCCCCC(=O)OC[C@H](COP(=O)([O-])OCC[N+](C)(C)C)OC(=O)CCCCCCC/C=C\CCCCCCCC.CCCCCCCCCCCCC/C=C/[C@@H](O)[C@H](CO)NC(C)=O>>CCCCCCCC/C=C\CCCCCCCC(=O)OC[C@H](NC(C)=O)[C@H](O)/C=C/CCCCCCCCCCCCC.CCCCCCCC/C=C\CCCCCCCC(=O)OC[C@@H](O)COP(=O)([O-])OCC[N+](C)(C)C
Status: approved, chemically balanced.
Specific form of: N-(acetyl)-sphing-4-enine + a 1,2-diacyl-sn-glycero-3-phosphocholine = 1-O-acyl-N-(acetyl)-sphing-4-enine + a 1-acyl-sn-glycero-3-phosphocholine (RHEA:44508)

Enzymes curated in Swiss-Prot (5 proteins, 5 organisms):
- Homo sapiens (Human): PLA2G15, Lysosomal phospholipase A and acyltransferase (Q8NCC3; physiological direction left-to-right; experimental; PMID:20410020, PMID:23958596, PMID:25727495, PMID:29724779, PMID:11790796)
- Mus musculus (Mouse): Pla2g15, Lysosomal phospholipase A and acyltransferase (Q8VEB4; physiological direction left-to-right; experimental; PMID:16106046, PMID:16880524, PMID:17626977, PMID:19017977, PMID:20410020, PMID:27993948, PMID:11790796)
- Bos taurus (Bovine): PLA2G15, Lysosomal phospholipase A and acyltransferase (Q8WMP9; physiological direction left-to-right; curator inference; PMID:11790796, PMID:9525960)
- Canis lupus familiaris (Dog) (Canis familiaris): PLA2G15, Lysosomal phospholipase A and acyltransferase (Q6XPZ3; physiological direction left-to-right; by similarity)
- Rattus norvegicus (Rat): Pla2g15, Lysosomal phospholipase A and acyltransferase (Q675A5; physiological direction left-to-right; curator inference; PMID:15294901)

Literature: PMID:16837646, PMID:29724779
